Histamine N-methyltransferase (hnmt, UniProt Q6DC37)

Organism: Danio rerio
EC: 2.1.1.8

Function:
Inactivates histamine by N-methylation. Plays an important role in degrading histamine and in regulating the airway response to histamine.

Reactions catalysed:
S-Adenosylmethionine + Histamine => S-Adenosylhomocysteine + 1-Methylhistamine